SERP1: innate immunity interactions
Curated in InnateDB. Organism: Homo sapiens.

APP interacts with SERP1 (physical association). protein array, PMID 21832049